Pathway figure: KCNN4 and S100A14 act as predictors of recurrence in optimally debulked patients with serous ovarian cancer
Paper: KCNN4 and S100A14 act as predictors of recurrence in optimally debulked patients with serous ovarian cancer. Haiyue Zhao, et al. Oncotarget. 2016 Jul 12;7(28):43924-43938. PMC5190068, F3
Possible Homo sapiens genes, matched automatically to the figure's text: KCNN4, S100A14, UBA52, KLF4

Caption: A. The KCNN4 and S100A14 centered interaction subnetwork. The minimum network connected KCNN4 and S100A14 constructed from a high quality STRING database (combined score >= 600) when restricted to 1-NN of KCNN4 and S100A14. Four communities were detected using fast greedy searching and are colored differently. The node sizes are proportional to the degrees of each gene; B. The regulation frameworks of the KCNN4-UBA52-KLF4-S100A14 axis determined by the Bayesian network based on hill-climbing scoring. The arrows are the regulation directions; C. Pairwise correlations of expression profiles of 4 genes in the TCGA dataset. The upper triangle showed the paired expression in all TCGA samples and the red lines represent the linear regression results. The lower triangle illustrated the pairwise Pearson's correlation coefficients; D. Hypothesized regulation modes of the KCNN4-UBA52-KLF4-S100A14 axis. The frames were colored according to the colors of the communities to which they belong. The arrows mean stimulation and the blocked arrow means inhibition. To the right is the proof for the regulation hypothesis; E. Word cloud representation of enriched GO and pathway terms on genes in the subnetwork (adjusted p<0.05). Their significance are illustrated with different font size and gray scale.
